Organism: Pseudomonas aeruginosa PAO1
Location: Cytoplasmic
Specific function: 2 iron, 2 sulfur cluster binding, protein binding

Gene Ontology
Function: 2 iron, 2 sulfur cluster binding; protein binding

Protein: bacterioferritin-associated ferredoxin Bfd bacterioferritin-associated ferredoxin; Bfd (bfd, PA3530); also called bfd